Reaction: NADP(+) (MNXM5) + Butyryl-[acp] (MNXM728732) = trans-but-2-enoyl-[acp] (MNXM728706) + NADPH (MNXM738702)
Not balanced or not checked.
Compounds:
- NADP(+) (MNXM5; chebi:58349), C21H25N7O17P3, charge -3, SMILES NC(=O)C1=CC=C[N+]([C@@H]2O[C@H](COP(=O)([O-])OP(=O)([O-])OC[C@H]3O[C@@H](N4C=NC5=C4N=CN=C5N)[C@H](OP(=O)([O-])[O-])[C@@H]3O)[C@@H](O)[C@H]2O)=C1
- Butyryl-[acp] (MNXM728732; chebi:3247), C4H7OS*, charge 0, SMILES [*]SC(=O)CCC
- trans-but-2-enoyl-[acp] (MNXM728706; chebi:132146), C4H5OS*, charge 0, SMILES [*]SC(=O)/C=C/C
- NADPH (MNXM738702; chebi:57783), C21H26N7O17P3, charge -4, SMILES NC(=O)C1=CN([C@@H]2O[C@H](COP(=O)([O-])OP(=O)([O-])OC[C@H]3O[C@@H](N4C=NC5=C4N=CN=C5N)[C@H](OP(=O)([O-])[O-])[C@@H]3O)[C@@H](O)[C@H]2O)C=CC1

The same reaction in each source database:
- KEGG: Butyryl-[acp] + NADP+ <=> But-2-enoyl-[acyl-carrier protein] + NADPH + H+

Names: butyryl-[acp]:NADP+ trans-2-oxidoreductase; enoyl-[acyl-carrier-protein] reductase (NADPH, Si-specific); enoyl-[acyl-carrier-protein] reductase; enoyl-[acyl-carrier-protein] reductase (NADPH, Re-specific)
EC numbers: 1.3.1.-; 1.3.1.10 (enoyl-[acyl-carrier-protein] reductase (NADPH, Si-specific)); 1.3.1.104 (enoyl-[acyl-carrier-protein] reductase); 1.3.1.39 (enoyl-[acyl-carrier-protein] reductase (NADPH, Re-specific))
Source identifiers: KEGG R04430
MetaNetX MNXR148727
